Pathway: tRNA-queuosine biosynthesis
Organism: Prochlorococcus marinus subsp. pastoris (strain CCMP1986 / NIES-2087 / MED4)

Class: tRNA modification

Member: S-adenosylmethionine:tRNA ribosyltransferase-isomerase, gene queA (PMM0406), UniProt Q7V2R3, EC 2.4.99.17
  7-aminomethyl-7-carbaguanosine(34) in tRNA + S-adenosyl-L-methionine = epoxyqueuosine(34) in tRNA + adenine + L-methionine + 2 H(+) [RHEA:32155]
  Location: Cytoplasm
Member: NADPH-dependent 7-cyano-7-deazaguanine reductase, gene queF (PMM1461), UniProt Q7V027, EC 1.7.1.13
  7-aminomethyl-7-carbaguanine + 2 NADP(+) = 7-cyano-7-carbaguanine + 2 NADPH + 3 H(+) [RHEA:13409]
  Location: Cytoplasm
  Function: Catalyzes the NADPH-dependent reduction of 7-cyano-7-deazaguanine (preQ0) to 7-aminomethyl-7-deazaguanine (preQ1).
  Evidence for the pathway: by sequence model
Member: Queuine tRNA-ribosyltransferase, gene tgt (PMM0271), UniProt Q7TUG0, EC 2.4.2.29
  7-aminomethyl-7-carbaguanine + guanosine(34) in tRNA = 7-aminomethyl-7-carbaguanosine(34) in tRNA + guanine [RHEA:24104]
  Cofactors: Zn(2+)
  Function: Catalyzes the base-exchange of a guanine (G) residue with the queuine precursor 7-aminomethyl-7-deazaguanine (PreQ1) at position 34 (anticodon wobble position) in tRNAs with GU(N) anticodons (tRNA-Asp, -Asn, -His and -Tyr). Catalysis occurs through a double-displacement mechanism. The nucleophile active site attacks the C1' of nucleotide 34 to detach the guanine base from the RNA, forming a covalent enzyme-RNA intermediate. The proton acceptor active site deprotonates the incoming PreQ1, allowing a nucleophilic attack on the C1' of the ribose to form the product. After dissociation, two additional enzymatic reactions on the tRNA convert PreQ1 to queuine (Q), resulting in the hypermodified nucleoside queuosine (7-(((4,5-cis-dihydroxy-2-cyclopenten-1-yl)amino)methyl)-7-deazaguanosine).
  Evidence for the pathway: by sequence model
